# L-proline---[L-prolyl-carrier protein] ligase
KEGG ortholog K12719
Symbol: cloN4, couN4
EC: 6.2.1.53

Reactions catalysed
L-Proline + Peptidyl-carrier protein + ATP <=> L-Prolyl-[pcp] + AMP + Diphosphate (R06746)
ATP + L-Proline <=> Diphosphate + (L-Prolyl)adenylate (R12056)
(L-Prolyl)adenylate + Peptidyl-carrier protein <=> AMP + L-Prolyl-[pcp] (R12057)

Pathways
Novobiocin biosynthesis (map00401)
Biosynthesis of secondary metabolites (map01110)

Functional classification
Enzymes > 6. Ligases > 6.2  Forming carbon-sulfur bonds > 6.2.1  Acid-thiol ligases > 6.2.1.53  L-proline---[L-prolyl-carrier protein] ligase

Cross-references
COG: COG1020

References
Pojer F et al. Molecular cloning and sequence analysis of the clorobiocin biosynthetic gene cluster: new insights into the biosynthesis of aminocoumarin antibiotics. Microbiology 148:3901-11 (2002) doi:10.1099/00221287-148-12-3901
Wang ZX et al. Identification of the coumermycin A(1) biosynthetic gene cluster of Streptomyces rishiriensis DSM 40489. Antimicrob Agents Chemother 44:3040-8 (2000) doi:10.1128/AAC.44.11.3040-3048.2000
